tert-Butyl Alcohol
Homo sapiens, Comparative Toxicogenomics Database, MeSH D020002

Tert-Butyl Alcohol affects the folding of protein:
- GH1 (PMID 11064379)

Interactions in context:
- tert-Butyl Alcohol inhibits the reaction [Calcimycin results in increased activity of and results in increased localization of ALOX5 protein] (PMID 18218859)
- tert-Butyl Alcohol inhibits the reaction [Acetylcholine promotes the reaction [[CHRNA2 protein binds to CHRNB4 protein] which results in increased transport of Barium]] (PMID 11821649)
- tert-Butyl Alcohol inhibits the reaction [gamma-Aminobutyric Acid results in increased activity of GABBR1 protein] (PMID 10683198)
- tert-Butyl Alcohol promotes the reaction [gamma-Aminobutyric Acid results in increased activity of [GABRA2 protein binds to GABRB1 protein]] (PMID 10683198)
- tert-Butyl Alcohol promotes the reaction [Glycine Agents results in increased activity of GLRA1 protein] (PMID 10683198)
- tert-Butyl Alcohol inhibits the reaction [[4-O-methyl-12-O-tetradecanoylphorbol 13-acetate co-treated with Ionomycin] results in increased expression of IL2 protein] (PMID 18423386)
